# ATOH1 (atonal bHLH transcription factor 1)

Organism: Homo sapiens
Source: TRRUST v2
Content: regulatory links found by sentence-based text mining and checked by hand

Activated targets (2):
- MUC2 (mucin 2, oligomeric mucus/gel-forming): PMID 17000673
- HES6 (hes family bHLH transcription factor 6): PMID 17826772
